# HTCS_Man-1 - Bacteroidaceae

Organism: Bacteroidaceae
Source: RegPrecise 3
Regulator type: Transcription factor
Regulation mode: activator
Genomes: Bacteroides thetaiotaomicron VPI-5482 (9 genes); Bacteroides ovatus ATCC 8483 (4 genes)
Most common sites: GTGTATTATAGCGACA-(5)-GTAAATATTTGTGCCA, GTAAAGCTCCGTGCCA-(5)-GTTAATTTCAGCGACA, GTAAAGTTCCGTGCCA-(5)-GTTAACTTCAGCGACA

Regulated gene orthologs, most conserved first:
- manB (alpha-1,2/3-mannosidase, GH92 family): 2 of 2 genomes (BT2629, BACOVA_03629)
- BT2630 (Mannose-6-phosphatase): 2 of 2 genomes (BT2630, BACOVA_03628)
- manF1 (Periplasmic alpha-1,6-endo-mannanase, GH76 family): 2 of 2 genomes (BT2631, BACOVA_03627)
- manX (Periplasmic alpha-1,6-mannosidase (EC 3.2.1.-)): 2 of 2 genomes (BT2632, BACOVA_03626)
- sbp_Man-3 (Six-beta-propeller protein, cell surface exposed, putatively involved in alpha-1,2-mannan binding): 1 of 2 genomes (BT2627)
- susC_Man-3 (TonB-dependent outer membrane transporter of alpha-1,2-mannan oligosaccharides): 1 of 2 genomes (BT2626)
- susD_Man-3 (Outer membrane polysaccharide binding protein for alpha-1,2-mannan oligosaccharides): 1 of 2 genomes (BT2625)
- BT2624 (Hypothetical protein): 1 of 2 genomes (BT2624)
- manF2 (Surface endo-alpha-1,6-mannanase, GH76 family): 1 of 2 genomes (BT2623)

Biological process: Alpha-mannans utilization
Effector: Alpha-mannans
Regulator family: [Other]
